Relations of Homo sapiens MYBL1 in Comparative Toxicogenomics Database, through Pathway Commons
This database curates links between chemicals and genes. Its gene-to-gene pairs are inferred by rule, often only because both genes are linked to the same chemical, so the cited papers may not show a direct effect.

MYBL1 has its expression controlled by ESR1 [PMID 33405908]; INS [PMID 28628672]; NOG [PMID 27188386]; TGFB1 [PMID 30165855].
MYBL1 is affected by (-)-epigallocatechin 3-gallate [PMID 22079256]; 17beta-estradiol [PMID 15913882, 16202921, 18310284, 19619570, 21185374, 26865669 and 5 more]; 2,3,7,8-tetrachlorodibenzodioxine [PMID 17517823, 19619570, 19901195]; 2-palmitoylglycerol [PMID 37199045]; 3-isobutyl-1-methyl-7H-xanthine [PMID 28628672]; 4,4'-sulfonyldiphenol [PMID 28628672]; Arsenic Trioxide [PMID 15725085, 25258189, 26705709]; Dasatinib [PMID 20579391]; Delta(9)-tetrahydrocannabinol [PMID 32103029]; FR900359 [PMID 37730182]; Lynestrenol [PMID 33405908]; N(alpha)-methyl-L-tryptophan [PMID 31054353]; N-methyl-N'-nitro-N-nitrosoguanidine [PMID 12634122]; afimoxifene [PMID 19901195]; aflatoxin B1 [PMID 20106945, 22100608, 23630614, 25378103, 33354967]; apigenin [PMID 33405908]; azathioprine [PMID 22623647]; azoxystrobin [PMID 33512557]; bazedoxifene [PMID 19914376]; benzo[a]pyrene [PMID 21632981, 21715664, 22316170, 32234424]; benzo[a]pyrene diol epoxide I [PMID 26238291]; bisphenol A [PMID 20739668, 25181051, 28711546, 29275510]; chloropicrin [PMID 28476498]; chrysin [PMID 33405908]; cisplatin [PMID 27392435].
MYBL1 is affected by clomiphene [PMID 26865669]; copper(II) oxide [PMID 22077320]; copper(II) sulfate [PMID 19549813]; coumarin [PMID 35688186]; crocidolite asbestos [PMID 29523930]; cyclosporin A [PMID 20106945, 21632981, 25562108, 33631201]; cyproterone [PMID 33405908]; daidzein [PMID 33405908]; deguelin [PMID 33512557]; dexamethasone [PMID 28628672]; diethylstilbestrol [PMID 26865669]; dioxygen [PMID 26516004]; disodium selenite [PMID 18175754]; dorsomorphin [PMID 27188386]; doxorubicin [PMID 29803840]; estrone [PMID 26865669]; ethisterone [PMID 33405908]; ethyl methanesulfonate [PMID 23649840]; folic acid [PMID 21867686]; formaldehyde [PMID 23649840]; fulvestrant [PMID 26865669, 33405908]; genistein [PMID 22228119, 26865669]; geraniol [PMID 27683099]; hexestrol [PMID 26865669]; indometacin [PMID 28628672].
MYBL1 is affected by ivermectin [PMID 33405908]; kaempferol [PMID 33405908]; lipopolysaccharide [PMID 18192897]; mestranol [PMID 26865669]; methyl methanesulfonate [PMID 23649840]; methylparaben [PMID 31745603]; nickel atom [PMID 25583101]; norethisterone [PMID 33405908]; oxybenzone [PMID 33405908]; panobinostat [PMID 33770205]; paracetamol [PMID 22230336, 33387578]; paraquat [PMID 35182771]; perfluorooctanoic acid [PMID 36326898]; phenylmercury acetate [PMID 26272509, 27188386]; phytoestrogen [PMID 18310284]; potassium chromate [PMID 22079256]; pregnenolone [PMID 33405908]; progesterone [PMID 33405908]; quercetin [PMID 21632981]; raloxifene hydrochloride [PMID 21185374, 26865669]; rotenone [PMID 33512557]; silicon dioxide [PMID 23806026, 25895662]; sodium arsenite [PMID 17879257, 29301061, 29361514]; spironolactone [PMID 33405908]; sunitinib [PMID 31533062].
MYBL1 is affected by trichostatin A [PMID 24935251, 28542535]; urethane [PMID 28818685]; valproic acid [PMID 19101580, 23179753, 24935251, 25979313, 26272509, 27188386]; vorinostat [PMID 27188386].